Cadmium Chloride
Eriocheir sinensis, Comparative Toxicogenomics Database, MeSH D019256

Cadmium Chloride results in decreased expression of protein:
- ATPSYNBETA, GAPDH, TSP_09718, TUB (PMID 16249038)

Cadmium Chloride results in increased expression of protein:
- CTSD, PDI (PMID 16249038)
